Relations of Homo sapiens SDHD in PathBank, through Pathway Commons
Pathway Commons derived these pairs by rule from the database's reactions. Any PMIDs belong to those reactions, and may not test the pair.

SDHD catalyses a step that follows the step catalysed by OXCT1 [PMID 6945861, 8682198, 8751852, 10964512, 11756565, 14249115 and 11 more].
SDHD catalyses a step that precedes the step catalysed by OXCT1 [PMID 6945861, 10964512, 11756565].